Organism: Cupriavidus necator (strain ATCC 17699 / DSM 428 / KCTC 22496 / NCIMB 10442 / H16 / Stanier 337) (Ralstonia eutropha)

Member: 8-amino-7-oxononanoate synthase, gene bioF (H16_A0181), UniProt Q0KF88, EC 2.3.1.47
  6-carboxyhexanoyl-[ACP] + L-alanine + H(+) = (8S)-8-amino-7-oxononanoate + holo-[ACP] + CO2 [RHEA:42288]
  Cofactors: pyridoxal 5'-phosphate
  Function: Catalyzes the decarboxylative condensation of pimeloyl-[acyl-carrier protein] and L-alanine to produce 8-amino-7-oxononanoate (AON), [acyl-carrier protein], and carbon dioxide.
  Evidence for the pathway: by sequence model

Sub-pathway: biotin from 7,8-diaminononanoate
Step 2 of 2: Biotin synthase, gene bioB (H16_A0183), UniProt Q0KF86, EC 2.8.1.6
  (4R,5S)-dethiobiotin + (sulfur carrier)-SH + 2 reduced [2Fe-2S]-[ferredoxin] + 2 S-adenosyl-L-methionine = (sulfur carrier)-H + biotin + 2 5'-deoxyadenosine + 2 L-methionine + 2 oxidized [2Fe-2S]-[ferredoxin] [RHEA:22060]
  Cofactors: [4Fe-4S] cluster, [2Fe-2S] cluster
  Evidence for the pathway: by sequence model

Pathway: biotin biosynthesis (cofactor biosynthesis) in Cupriavidus necator (strain ATCC 17699 / DSM 428 / KCTC 22496 / NCIMB 10442 / H16 / Stanier 337) (Ralstonia eutropha).
